Reaction: H2O + 1-(5-Phosphoribosyl)imidazole-4-acetate <-> Phosphate + (1-Ribosylimidazole)-4-acetate (SABIO-RK)